Relations of Homo sapiens POU5F1P4 in Comparative Toxicogenomics Database, through Pathway Commons
Pathway Commons computed the links between genes from records about chemicals. Many just mean that two genes share a chemical or a treatment in the cited papers.

POU5F1P4 has its expression controlled by NOG [PMID 27188386].
POU5F1P4 is affected by Lactic Acid [PMID 30851411]; all-trans-retinoic acid [PMID 21934132]; belinostat [PMID 26272509, 27188386]; cytarabine [PMID 21198554]; dorsomorphin [PMID 27188386]; entinostat [PMID 26272509, 27188386]; methylmercury chloride [PMID 28001369]; panobinostat [PMID 26272509, 27188386]; trichostatin A [PMID 24935251, 26272509, 27188386]; valproic acid [PMID 23179753, 27188386].